CVM1 (SGD:S000004770)
GO-CAM causal activity model. Organism: Saccharomyces cerevisiae S288C.

Annotated activities:
- CVM1 has no recorded molecular function [GO_REF:0000015]
Other statements:
- CVM1 (located in fungal-type vacuole membrane) [PMID 22842922]